RHEA:67492: a 5'-end FAD-phospho-ribonucleoside in mRNA + H2O = a 5'-end phospho-ribonucleoside in mRNA + FAD + H(+)

Left side:
- a 5'-end FAD-phospho-ribonucleoside in mRNA: GENERIC:17275; reactive part 5'-FAD-phosphoribonucleoside residue (CHEBI:172372)
- H2O [water]: CHEBI:15377; formula H2O, charge 0; SMILES O
Right side:
- a 5'-end phospho-ribonucleoside in mRNA: GENERIC:15692; reactive part 5'-end ribonucleotide residue (CHEBI:138282)
- FAD [FAD(3−)]: CHEBI:57692; formula C27H30N9O15P2, charge -3; SMILES Cc1cc2nc3c(=O)[n-]c(=O)nc-3n(C[C@H](O)[C@H](O)[C@H](O)COP(=O)([O-])OP(=O)([O-])OC[C@H]3O[C@@H](n4cnc5c(N)ncnc54)[C@H](O)[C@@H]3O)c2cc1C
- H(+) [hydron]: CHEBI:15378; formula H, charge 1; SMILES [H+]
Reaction SMILES (left to right): *O[C@H]1[C@@H](O)[C@H](*)O[C@@H]1COP(=O)([O-])O[C@H]1[C@@H](O)[C@H](N2C=NC3=C2N=CN=C3N)O[C@@H]1COP(=O)([O-])OP(=O)([O-])OC[C@@H](O)[C@@H](O)[C@@H](O)CN1C2=NC(=O)[N-]C(=O)C2=NC2=C1C=C(C)C(C)=C2.[H]O[H]>>*O[C@H]1[C@@H](O)[C@H](*)O[C@@H]1COP(=O)([O-])[O-].CC1=CC2=C(C=C1C)N(C[C@H](O)[C@H](O)[C@H](O)COP(=O)([O-])OP(=O)([O-])OC[C@H]1O[C@@H](N3C=NC4=C3N=CN=C4N)[C@H](O)[C@@H]1O)C1=NC(=O)[N-]C(=O)C1=N2.[H+]
Status: approved, chemically balanced.

Enzymes curated in Swiss-Prot (5 proteins, 5 organisms):
- Homo sapiens (Human): DXO, Decapping and exoribonuclease protein (O77932; physiological direction left-to-right; experimental; PMID:32374864)
- Mus musculus (Mouse): Dxo, Decapping and exoribonuclease protein (O70348; physiological direction left-to-right; experimental; PMID:32374864, PMID:32432673)
- Bos taurus (Bovine): DXO, Decapping and exoribonuclease protein (Q5E9Y5; physiological direction left-to-right; by similarity)
- Rattus norvegicus (Rat): Dxo, Decapping and exoribonuclease protein (Q6MG77; physiological direction left-to-right; by similarity)
- Xenopus laevis (African clawed frog): dxo, Decapping and exoribonuclease protein (Q5HZT0; physiological direction left-to-right; by similarity)

Literature: PMID:32432673, PMID:32374864
